Reaction: mandelate racemase
KEGG reaction R03791

## Equation
(S)-Mandelate <=> (R)-Mandelate

## Compounds
  (R)-Mandelate (C01983, C8H8O3)
  (S)-Mandelate (C01984, C8H8O3)

## Substrate-product pairs
  (R)-Mandelate / (S)-Mandelate (RC00998)

## Pathways
  Aminobenzoate degradation (map00627)
  Microbial metabolism in diverse environments (map01120)

## Enzymes
  mandelate racemase (EC 5.1.2.2)

## Orthologs
  mandelate racemase (mdlA, K01781)

## Cross-references
  RHEA: 13948
